NIBAN2 (Homo sapiens): relations recorded in Comparative Toxicogenomics Database
Pathway Commons computed the links between genes from records about chemicals. Many just mean that two genes share a chemical or a treatment in the cited papers.

NIBAN2 has its expression controlled by NOG [PMID 27188386].
NIBAN2 is affected by 2-methylcholine [PMID 21179406]; 2-palmitoylglycerol [PMID 37199045]; Arsenic [PMID 25304211]; Bisphenol B [PMID 34186270]; FR900359 [PMID 37730182]; Lactic Acid [PMID 30851411]; N(alpha)-methyl-L-tryptophan [PMID 31054353]; all-trans-retinoic acid [PMID 33167477]; benzo[a]pyrene [PMID 27901495, 32717239]; bisphenol A [PMID 19371625, 31601247]; bisphenol F [PMID 34186270]; cadmium atom [PMID 35301059]; caffeine [PMID 35688186]; cisplatin [PMID 27392435]; cobalt dichloride [PMID 22941251]; copper(II) sulfate [PMID 18579281, 19549813]; cyclosporin A [PMID 25562108, 27989131]; cytarabine [PMID 21198554]; diethylstilbestrol [PMID 19371625]; dorsomorphin [PMID 27188386]; ivermectin [PMID 32959892]; ketoconazole [PMID 36621641]; perfluorooctanoic acid [PMID 26879310]; phenylmercury acetate [PMID 26272509, 27188386]; sunitinib [PMID 31533062].
NIBAN2 is affected by trichostatin A [PMID 24935251]; valproic acid [PMID 23179753, 26272509, 27188386, 28001369, 29154799]; zearalenone [PMID 19371625].